# PTPRH
Organism: Homo sapiens
Modification: phosphorylation
Protein name: Receptor-type tyrosine-protein phosphatase H

Substrates and sites (the sources may list a subunit or partner of the modifying enzyme):
- INSR: Tyr999 [SIGNOR; PMID 10734133]; Tyr1185 [SIGNOR; PMID 10734133]; Tyr1189 [SIGNOR; PMID 10734133]; Tyr1190 [SIGNOR; PMID 10734133]